Curated chemical-gene interactions, Comparative Toxicogenomics Database
Organism: Homo sapiens

Interactions in context:
- the compound binds to and results in decreased activity of HRH1 protein (PMID 7512805)

Effects on cell and tissue processes:
- [the compound co-treated with Ranitidine] inhibits the reaction [Atracurium results in increased histamine secretion mediated by immunoglobulin], in Plasma (PMID 7512805)

Compound: Dimethindene (MeSH D004115)
